Relations of Homo sapiens ECHDC1 in HumanCyc, through Pathway Commons
Pathway Commons derived these pairs by rule from the database's reactions. Any PMIDs belong to those reactions, and may not test the pair.

ECHDC1 catalyses a step that follows the step catalysed by PCCA [PMID 8434582, 22016388]; PCCB [PMID 8434582, 22016388].
ECHDC1 catalyses a step that precedes the step catalysed by CLYBL [PMID 22016388, 24334609].
ECHDC1 controls consumption of (S)-ethylmalonyl-CoA(5-) [PMID 22016388]; (S)-methylmalonyl-CoA(5-) [PMID 22016388].
ECHDC1 controls production of butyryl-CoA(4-) [PMID 22016388]; propionyl-CoA(4-) [PMID 22016388].